Curated chemical-gene interactions, Comparative Toxicogenomics Database
Organism: Gallus gallus

Interactions in context:
- CAT protein inhibits the reaction [4-oxoretinoic acid results in increased abundance of the compound] (PMID 2175753)
- CAT protein inhibits the reaction [Isotretinoin results in increased abundance of the compound] (PMID 2175753)

Effects on cell and tissue processes:
- [[bisphenol A co-treated with Selenium deficiency] results in increased detection of oxidative stress] which results in increased abundance of the compound, in Arteries, Endothelial Cells (PMID 37012668)
- [bisphenol A results in increased detection of oxidative stress] which results in increased abundance of the compound, in Arteries, Endothelial Cells (PMID 37012668)
- [Selenium deficiency results in increased detection of oxidative stress] which results in increased abundance of the compound, in Arteries, Endothelial Cells (PMID 37012668)
- the compound affects glutathione metabolic process, in Chick Embryo, Embryonic Germ Cells, Cells, Cultured (PMID 16584897)
- [the compound affects glutathione metabolic process] which results in decreased abundance of Glutathione, in Chick Embryo, Embryonic Germ Cells, Cells, Cultured (PMID 16584897)
- [[quinone results in increased abundance of the compound] which results in increased p38MAPK cascade] which results in increased regulation of NIK/NF-kappaB signaling, in Erythroblasts, Cell Line (PMID 24213144)
- the compound inhibits the reaction [daidzein results in increased positive regulation of cell population proliferation], in Chick Embryo, Embryonic Germ Cells, Cells, Cultured (PMID 16584897)
- the compound inhibits the reaction [Quercetin results in increased positive regulation of cell population proliferation], in Chick Embryo, Embryonic Germ Cells, Cells, Cultured (PMID 16584897)
- [Acetylcysteine results in increased positive regulation of reactive oxygen species metabolic process] which results in decreased abundance of the compound, in Growth Plate, Chondrocytes, Cells, Cultured (PMID 21796648)
- the compound results in decreased positive regulation of superoxide dismutase activity, in Chick Embryo, Embryonic Germ Cells, Cells, Cultured (PMID 16584897)
- [3-methyladenine affects reactive oxygen species metabolic process] which results in increased abundance of the compound, in Embryo, Nonmammalian, Hepatocytes, Cells, Cultured, Intracellular Space (PMID 35051378)
- 3-methyladenine inhibits the reaction [[Arsenic Trioxide affects reactive oxygen species metabolic process] which results in increased abundance of the compound], in Embryo, Nonmammalian, Hepatocytes, Cells, Cultured, Intracellular Space (PMID 35051378)
- 4,4',4''-(4-propyl-((1)H)-pyrazole-1,3,5-triyl) tris-phenol inhibits the reaction [[bisphenol A affects reactive oxygen species metabolic process] which results in increased abundance of the compound], in Granulosa Cells, Cells, Cultured, Intracellular Space (PMID 34363818)
- Acetylcysteine inhibits the reaction [[bisphenol A affects reactive oxygen species metabolic process] which results in increased abundance of the compound], in Granulosa Cells, Cells, Cultured, Intracellular Space (PMID 34363818)
- Acetylcysteine inhibits the reaction [[bisphenol A results in increased reactive oxygen species metabolic process] which results in increased abundance of the compound], in Lymphocytes, Cell Line, Tumor, Intracellular Space (PMID 39095152)
- Acrolein inhibits the reaction [[Tetradecanoylphorbol Acetate affects reactive oxygen species metabolic process] which results in increased abundance of the compound], in Neutrophils (PMID 37806080)
- [Arsenic results in increased reactive oxygen species metabolic process] which results in increased abundance of the compound, in Liver, Cell Line, Tumor, Intracellular Space (PMID 37201840)
- [Arsenic Trioxide affects reactive oxygen species metabolic process] which results in increased abundance of the compound, in Embryo, Nonmammalian, Hepatocytes, Cells, Cultured, Intracellular Space (PMID 35051378)
- AZD9496 inhibits the reaction [[Genistein affects reactive oxygen species metabolic process] which results in decreased abundance of the compound], in Granulosa Cells, Cells, Cultured, Intracellular Space (PMID 34363818)
- [bisphenol A affects reactive oxygen species metabolic process] which results in increased abundance of the compound, in Granulosa Cells, Cells, Cultured, Intracellular Space (PMID 34363818)
- [bisphenol A affects reactive oxygen species metabolic process] which results in increased abundance of the compound, in Chick Embryo, Kidney (PMID 35616291)
- [bisphenol A results in increased reactive oxygen species metabolic process] which results in increased abundance of the compound, in Lymphocytes, Cell Line, Tumor, Intracellular Space (PMID 39095152)
- [Genistein affects reactive oxygen species metabolic process] which results in decreased abundance of the compound, in Granulosa Cells, Cells, Cultured, Intracellular Space (PMID 34363818)
- Genistein inhibits the reaction [[bisphenol A affects reactive oxygen species metabolic process] which results in increased abundance of the compound], in Granulosa Cells, Cells, Cultured, Intracellular Space (PMID 34363818)
- [Hydrogen Peroxide affects reactive oxygen species metabolic process] which results in increased abundance of the compound, in Embryo, Nonmammalian, Retina, Cells, Cultured, Cytoplasm (PMID 30838518)
- [Hydrogen Peroxide affects reactive oxygen species metabolic process] which results in increased abundance of the compound, in Granulosa Cells, Cells, Cultured, Intracellular Space (PMID 34363818)
- Hydrogen Peroxide inhibits the reaction [[Genistein affects reactive oxygen species metabolic process] which results in decreased abundance of the compound], in Granulosa Cells, Cells, Cultured, Intracellular Space (PMID 34363818)
- [Selenium deficiency affects reactive oxygen species metabolic process] which results in increased abundance of the compound, in Chick Embryo, Kidney (PMID 35616291)
- Selenium deficiency promotes the reaction [[bisphenol A affects reactive oxygen species metabolic process] which results in increased abundance of the compound], in Chick Embryo, Kidney (PMID 35616291)
- [Sirolimus affects reactive oxygen species metabolic process] which results in increased abundance of the compound, in Embryo, Nonmammalian, Hepatocytes, Cells, Cultured, Intracellular Space (PMID 35051378)
- Sirolimus inhibits the reaction [[Arsenic Trioxide affects reactive oxygen species metabolic process] which results in increased abundance of the compound], in Embryo, Nonmammalian, Hepatocytes, Cells, Cultured, Intracellular Space (PMID 35051378)
- [Tetradecanoylphorbol Acetate affects reactive oxygen species metabolic process] which results in increased abundance of the compound, in Neutrophils (PMID 37806080)
- [quinone results in increased abundance of the compound] which results in increased regulation of NIK/NF-kappaB signaling, in Erythroblasts, Cell Line (PMID 24213144)

Compound: Reactive Oxygen Species (MeSH D017382)
